Type: protein
Organism: Homo sapiens

Curated causal relations that act on it:
1. LHX3 (LIM/homeobox protein Lhx3) increases the expression of [this protein] by transcriptional regulation (indirect).
  Evidence (PMID 23766128; Homo sapiens): we also demonstrated that LHX3 bound with greater affinity to the wild-type human [this protein] promoter compared with the -211 G/T mutation and that LHX3 binding was more effectively competed with excess wild-type oligonucleotide than with the SNP. Finally, we showed that [this protein] transcription was decreased in gonadotrope cells with the -211 G/T mutation compared with the wild-type [this protein] promoter.
2. FOXO1 (Forkhead box protein O1) represses the expression of [this protein] by transcriptional regulation (indirect).
  Evidence (PMID 24065703; Mus musculus, LbetaT2 cell): We demonstrate that FOXO1 represses basal and GnRH-induced [this protein] transcription in LβT2 cells.

Regulated entity: FSHB
Identifier: P01225
Protein name: Follitropin subunit beta